MNXR164800: reaction in the MetaNetX namespace

Reaction: cyclohex-1-ene-1-carbonyl-CoA (MNXM3956) = cyclohex-2-ene-1-carbonyl-CoA (MNXM819364)
Mass and charge balanced.
EC numbers: 5.3.3.M5

The same reaction in each source database:
- MetaCyc RXN-20423: cyclohex-2-ene-1-carbonyl-CoA <=> cyclohex-1-ene-1-carbonyl-CoA
